4,4a-dihydroxy-dihydro-dibenzo-p-dioxin (cpd25617) in ModelSEED biochemistry

formula C12H10O4, charge 0, mass 218.0; SMILES O[C@H]1C=CC=C2Oc3ccccc3O[C@@]21O; InChIKey IYMGVVSBFUUUDL-CMPLNLGQSA-N

MetaCyc CPD-925

Formed in:
- NADH + O2 + H+ + Dibenzo-p-dioxin => NAD + 4,4a-dihydroxy-dihydro-dibenzo-p-dioxin (rxn20765, EC 1.14.12.-)
Consumed in:
- 4,4a-dihydroxy-dihydro-dibenzo-p-dioxin => 2,2',3-Trihydroxydiphenylether (rxn20766)